Regulon: S15 regulon
Species: Streptococcus mutans UA159
Database: RegPrecise 3
Biological process: Ribosome biogenesis
Regulator family: RF00114
Regulog: S15 - Streptococcaceae
Regulator type: RNA regulatory element
Size: 1 genes in 1 operons
Method: comparative genomics reconstruction; positions are relative to the first gene's start codon

Regulated operons:
- rpsO. Element: TTGGTTCTAGGATTC... at -59 (score 19.7). Genes: rpsO (SMU.154): SSU ribosomal protein S15p (S13e).
